Curated chemical-gene interactions, Comparative Toxicogenomics Database
Organism: Homo sapiens

Effects on cell and tissue processes:
- the compound results in increased cornification, in Keratinocytes, Cells, Cultured (PMID 38598786)
- the compound analog results in increased negative regulation of monooxygenase activity, in Microsomes, Liver (PMID 28726718)
- [the compound analog results in increased negative regulation of monooxygenase activity] which results in decreased oxidation of Mephenytoin, in Microsomes, Liver (PMID 28726718)
- [[the compound analog results in increased negative regulation of monooxygenase activity] which results in decreased oxidation of Mephenytoin] which results in decreased chemical synthesis of 4-hydroxymephenytoin, in Microsomes, Liver (PMID 28726718)
- [the compound analog results in increased negative regulation of monooxygenase activity] which results in decreased oxidation of Midazolam, in Microsomes, Liver (PMID 28726718)
- [[the compound analog results in increased negative regulation of monooxygenase activity] which results in decreased oxidation of Midazolam] which results in decreased chemical synthesis of 1-hydroxymethylmidazolam, in Microsomes, Liver (PMID 28726718)
- [the compound analog results in increased negative regulation of monooxygenase activity] which results in decreased oxidation of Tacrine, in Microsomes, Liver (PMID 28726718)
- [[the compound analog results in increased negative regulation of monooxygenase activity] which results in decreased oxidation of Tacrine] which results in decreased chemical synthesis of velnacrine, in Microsomes, Liver (PMID 28726718)
- [the compound analog results in increased negative regulation of monooxygenase activity] which results in decreased oxidation of Testosterone, in Microsomes, Liver (PMID 28726718)
- [[the compound analog results in increased negative regulation of monooxygenase activity] which results in decreased oxidation of Testosterone] which results in decreased chemical synthesis of 6 beta-hydroxytestosterone, in Microsomes, Liver (PMID 28726718)
- [the compound analog results in increased negative regulation of monooxygenase activity] which results in decreased oxidation of Warfarin, in Microsomes, Liver (PMID 28726718)
- [[the compound analog results in increased negative regulation of monooxygenase activity] which results in decreased oxidation of Warfarin] which results in decreased chemical synthesis of 7-hydroxywarfarin, in Microsomes, Liver (PMID 28726718)

Compound: 1,3-cyclohexanedione (MeSH C004636)
